EC 3.6.1.28, thiamine-triphosphatase (SABIO-RK enzyme)
Other names: thiamine-triphosphate phosphohydrolase
Class: Hydrolases > Acting on acid anhydrides > In phosphorous-containing anhydrides

Reactions measured:
- H2O + Thiamine triphosphate <-> Phosphate + Thiamine diphosphate
- H2O + Triphosphate <-> Phosphate + Diphosphate